ModE - Comamonadaceae
Comamonadaceae, RegPrecise 3

Biological process: Molybdenum homeostasis
Effector: Molybdate
Regulator family: ModE
Regulator type: Transcription factor
Regulation mode: repressor (activator)
Genomes: Acidovorax sp. JS42 (4 genes); Rhodoferax ferrireducens DSM 15236 (4 genes); Verminephrobacter eiseniae EF01-2 (3 genes); Acidovorax avenae subsp. citrulli AAC00-1 (3 genes); Delftia acidovorans SPH-1 (4 genes); Comamonas testosteroni KF-1 (4 genes)
Most common sites: CGCTATTCCATTGATGAATAGCG, CGCTATTCATCAATGGAATAGCG, CGCTATTCCTAATTAGAATAGCG, CGCTATTCTAATTAGGAATAGCG, CGCTATTCCTTCAATGAATAGCG, CGCTATTCAGTCGATGAATAGCG

Regulated gene orthologs, most conserved first:
- modA (Molybdate ABC transporter, substrate-binding protein): 6 of 6 genomes (Ajs_3124, Rfer_2858, Veis_2888, Aave_2028, Daci_1520, CtesDRAFT_2992)
- modB (Molybdate ABC transporter, permease protein): 6 of 6 genomes (Ajs_3125, Rfer_2859, Veis_2887, Aave_2027, Daci_1519, CtesDRAFT_2993)
- modC (Molybdate ABC transporter, ATP-binding protein): 6 of 6 genomes (Ajs_3126, Rfer_2860, Veis_2886, Aave_2026, Daci_1518, CtesDRAFT_2994)
- modE (Molybdate-responsive transcriptional regulator ModE): 4 of 6 genomes (Ajs_3123, Rfer_2857, Daci_1521, CtesDRAFT_2991)
